Possible Homo sapiens genes, matched automatically to the figure's text: TREM2, MYD88, SYK, IRAK4, CDC42

Caption: Signaling pathways involved in microglial phagocytosis. A Extracellular nucleotides, such as UDP and UTP, trigger microglial phagocytosis through P2Y6R/PLC/InsP3 pathway. B Apoptotic debris induces phagocytosis via TREM-2/DAP12/ERK/PKC pathway. C Endogenous or ectogenic detriments, such as LPS, viral nucleotides, α-synuclein, and f-Aβ, provoke phagocytosis by microglia via TLRs through activation of MyD88-dependent IRAK4/p38/scavenger receptors pathway or MyD88-independent actin-Cdc42/Rac signaling pathway
Paper: Phagocytosis of Microglia in the Central Nervous System Diseases. Ruying Fu, et al. Mol Neurobiol. 2014;49(3):1422-1434. PMC4012154, F1
Pathway figure: Signaling pathways involved in microglial phagocytosis
